Pathway figure: Principal components of the Hippo pathway
Paper: Targeting the Hippo/YAP Pathway: A Promising Approach for Cancer Therapy and Beyond. Rajni Bala, et al. MedComm (2020). 2025 Sep;6(9). PMC12394893, F1
Automatic matches of the figure's words to Homo sapiens gene names (unchecked): NF2, MST1, SAV1, TEAD1, TEAD4, TEAD2, TEAD3, LATS1, LATS2, MOB1A, MOB1B

Caption: Principal components of the Hippo pathway. This pathway can be divided into three main components: upstream regulatory proteins, central core kinases, and downstream transcriptional mechanisms. Extracellular signals activate the upstream regulatory factors, transmitting these signals to the core kinases. These signals are subsequently passed on to downstream effectors, leading to the expression of genes and microRNAs. LATS1/2, large tumor suppressor kinase 1/2; MST1/2, mammalian sterile 20‐like 1/2; SAV1, salvador homolog 1; YAP, yes‐associated protein. Source: Created in https://BioRender.com
